Curated chemical-gene interactions, Comparative Toxicogenomics Database
Organism: organism not stated

Interactions in context:
- the compound inhibits the reaction [Chalcone analog results in increased expression of NFE2L2 protein] (PMID 31299238)
- the compound inhibits the reaction [sulforaphane results in increased expression of NFE2L2 protein] (PMID 31299238)
- the compound inhibits the reaction [Chalcone analog results in increased expression of NQO1 protein] (PMID 31299238)
- the compound inhibits the reaction [sulforaphane results in increased expression of NQO1 protein] (PMID 31299238)

Compound: 7-methyl-5-(1-((3-(trifluoromethyl)phenyl)acetyl)-2,3-dihydro-1H-indol-5-yl)-7H-pyrrolo(2,3-d)pyrimidin-4-amine (MeSH C576403)
